MNXR202123: reaction in the MetaNetX namespace

Reaction: N-terminal L-glutamyl-[protein] + N-acetyl-L-methionine = N-terminal N(alpha)-acetyl-L-methionyl-L-glutamyl-[protein] + H2O
Not balanced or not checked.
Compounds:
- N-terminal L-glutamyl-[protein] (MNXM1090496; rheaG:12668)
- N-acetyl-L-methionine (MNXM731431; chebi:71670), C7H12NO3S, charge -1, SMILES CSCC[C@H](NC(C)=O)C(=O)[O-]
- N-terminal N(alpha)-acetyl-L-methionyl-L-glutamyl-[protein] (MNXM1090515; rheaG:12697)
- H2O (WATER; mnx:WATER), H2O, charge 0, SMILES [H]O[H]

The same reaction in each source database:
- Rhea 74575: N-terminal N(alpha)-acetyl-L-methionyl-L-glutamyl-[protein] + H2O = N-terminal L-glutamyl-[protein] + N-acetyl-L-methionine
